Kinetic measurements of one enzymatic reaction
Escherichia coli: beta-aspartyl-peptidase (EC 3.4.19.5), iadA (P39377). Source: Purification and characterization of an isoaspartyl dipeptidase from Escherichia coli (PMID 7876157).
  forward direction; pH 8.1, 37 °C; Km(L-Isoaspartyl-L-leucine) 0.0008 M, concentration(L-Isoaspartyl-L-leucine) 0 to 0.001 M

Reaction: H2O + L-Isoaspartyl-L-leucine <-> L-Leucine + L-Aspartate (SABIO-RK)